# Myricetin
KEGG compound C10107
Also called: 3,5,7,3',4',5'-Hexahydroxyflavone

[Properties]
* Formula: C15H10O8
* Exact mass: 318.0376
* Mol weight: 318.23

[Reactions]
* Dihydromyricetin + 2-Oxoglutarate + Oxygen <=> Myricetin + Succinate + CO2 + H2O (R06539, EC 1.14.20.6)
* Myricetin + S-Adenosyl-L-methionine <=> Laricitrin + S-Adenosyl-L-homocysteine (R06815, EC 2.1.1.267)
* Quercetin + [Reduced NADPH---hemoprotein reductase] + Oxygen <=> Myricetin + [Oxidized NADPH---hemoprotein reductase] + H2O (R10258, EC 1.14.14.81, 1.14.13.88)

[Pathways]
* Flavonoid biosynthesis (map00941)
* Flavone and flavonol biosynthesis (map00944)
* Biosynthesis of secondary metabolites (map01110)

[Classification]
* Lipids > PK  Polyketides > PK12 Flavonoids > PK1211 Flavones and Flavonols
* Phytochemical compounds > Flavonoids > Flavonoids > Flavonols
* Dietary phytochemicals [br08012.html] > Flavonoids

[Cross-references]
* CAS: 529-44-2
* PubChem: 12293
* LIPIDMAPS: LMPK12110001
* KNApSAcK: C00001071
* PDB-CCD: MYC[PDBj]
* NIKKAJI: J1.585G
